An enzyme

[Reaction]
  geranylgeranyl diphosphate = variediene + diphosphate

[Reactions in KEGG]
  Geranylgeranyl diphosphate <=> Variediene + Diphosphate (R13234)

[Substrates]
  geranylgeranyl diphosphate

[Products]
  variediene; diphosphate

The enzyme described above: variediene synthase
EC 4.2.3.218
Class: Lyases > Carbon-oxygen lyases > Acting on phosphates
Systematic name: geranylgeranyl-diphosphate diphosphate-lyase (cyclizing, variediene-forming)
Also called: EvVS

[Comment]
  A diterpenoid synthase enzyme isolated from the fungus Aspergillus stellatus.

[Orthologs]
  variediene synthase (VS, K27205)

[History]
  EC 4.2.3.218 created 2023

[References]
  Qin B et al. An Unusual Chimeric Diterpene Synthase from Emericella variecolor and Its Functional Conversion into a Sesterterpene Synthase by Domain Swapping. Angew Chem Int Ed Engl 55:1658-61 (2016) PMID:26546087
